Bisphosphoglycerate mutase (Aldose 1-epimerase, Solyc02g087800.2, UniProt K4BBT6)

Organism: not recorded
Copies in the complex: 2

Function:
Converts alpha-aldose to the beta-anomer.

Reactions catalysed:
Glyceric acid 1,3-biphosphate <=> 2,3-Diphosphoglyceric acid
2,3-Diphosphoglyceric acid + Water <=> 3-Phosphoglyceric acid + Phosphate